Candidate Homo sapiens genes, from OCR of the figure and alias matching: AIMP2

Caption: Schematic depiction of p38 MAP kinase pathway in response to elevated ROS levels and mitochondrial dysfunction, leading to arrested differentiation and synaptic deficits in AD cybrid cells. Meanwhile, activated p38 MAP kinase pathway in turn promotes ROS production and augments mitochondrial dysfunction, eventually exacerbates the impaired differentiation and synaptic deficits in AD cybrid cells. Thus, blocking p38 MAPK activation using a pharmacological inhibitor of p38 MAPK (SB203580) could reverses AD mitochondria-mediated detrimental effects by suppressing ROS production and accumulation, powering mitochondrial function, and maintaining normal differentiation and synaptic development.
Paper: Mitochondrial Dysfunction Triggers Synaptic Deficits via Activation of p38 MAP Kinase Signaling in Differentiated Alzheimer’s Disease Trans-Mitochondrial Cybrid Cells. Qing Yu, et al. J Alzheimers Dis. ;59(1):223-239. PMC5935489, F6
Pathway figure: Schematic depiction of p38 MAP kinase pathway in response to elevated ROS levels and mitochondrial dysfunction, leading to arrested differentiation and synaptic deficits in AD cybrid cells
